UBE2I (Homo sapiens): relations recorded in PhosphoSitePlus

UBE2I has its phosphorylation controlled by AKT1 [PMID 21406692, 25867063]; CDK1 [PMID 22407595, 22509284, 23186163, 23312004, 23749302, 25159151 and 2 more].